Noelin-2 (gene OLFM2, UniProt O95897, HMDBP14484); also called Olfactomedin-2

Organism: Homo sapiens
Specific function: Involved in transforming growth factor beta (TGF-beta)-induced smooth muscle differentiation. TGF-beta induces expression and translocation of OLFM2 to the nucleus where it binds to SRF, causing its dissociation from the transcriptional repressor HEY2/HERP1 and facilitating binding of SRF to target genes (PubMed:25298399). Plays a role in AMPAR complex organization (By similarity). Is a regulator of vascular smooth-muscle cell (SMC) phenotypic switching, that acts by promoting RUNX2 and inhibiting MYOCD binding to SRF. SMC phenotypic switching is the process through which vascular SMCs undergo transition between a quiescent contractile phenotype and a proliferative synthetic phenotype in response to pathological stimuli. SMC phenotypic plasticity is essential for vascular development and remodeling (By similarity).
Domains: OLF (PF02191), Noelin-1 (PF12308)

Associated metabolites:
TGF-beta

Gene Ontology:
Biological process: protein secretion; regulation of vascular associated smooth muscle cell dedifferentiation; positive regulation of smooth muscle cell differentiation
Cellular component: AMPA glutamate receptor complex; synapse; cytoplasm; nucleus; extracellular region; nucleoplasm

References:
PMID 15489334, PMID 16959974, PMID 15057824, PMID 15123989, PMID 21228389, PMID 25298399, PMID 27844144